Pathway figure: Conceptual model of the potential pathways that landfill contaminants may affect human health and the environment in the Arctic region
Paper: Scoping Review of the Environmental and Human Health Effects of Rural Alaska Landfills. Carlye Chaney, et al. Int J Environ Res Public Health. 2026 Jan;23(1). PMC12840892, F4

Caption: Conceptual model of the potential pathways that landfill contaminants may affect human health and the environment in the Arctic region. The citations for each numbered pathway are as follows: 1 [34,35]; 2 [24,25,36,37,38,39]; 3 [40]; 4 [41]; 5 [42,43,44,45]; 6 [23,46,47,48,49,50,51,52]; 7 [23,48,53,54,55,56,57,58]; 8 [59,60], 9 [61]; 10 [18,62]; 11 [18]; 12 [18,62]; 13 [61,63,64,65]; 14 [66,67,68,69,70]; 15 [71]; 16 [72]; 17 [72]; 18 [73,74,75]; 19 [74,76]; 20 [77,78]; 21 [79,80,81,82,83,84,85]; 22 [77,86]; 23 [87]; 24 [88]; 25 [89]; 26 [90,91,92]; 27 [93]; 28 [94]; 29 [23,95]
